Regulated entity: PROS1
Type: protein
Organism: Homo sapiens
Identifier: P07225
Protein name: Vitamin K-dependent protein S

Curated causal relations that act on it:
1. GGCX (Vitamin K-dependent gamma-carboxylase) up-regulates the activity of PROS1 by carboxylation.
  Evidence (PMID 28125048; Homo sapiens): Gamma-carboxylation is essential in the activation and proper functioning of multiple VK-dependent proteins (VKDP), the most well-known of which are involved in blood clotting, including coagulation factors (FII, FVII, FIX and FX) and natural anti-clotting agents (protein C, protein S (ProS; OMIM*176880) and protein Z